Reaction: 3-Dehydroquinate <-> H2O + 3-Dehydroshikimate (SABIO-RK)

Aspergillus nidulans: 3-dehydroquinate dehydratase (EC 4.2.1.10), aromA (P07547). Source: Biophysical and kinetic analysis of wild-type and site- directed mutants of the isolated and native dehydroquinate synthase domain of the AROM protein (PMID 15273308).
  - 3-Dehydroquinate => H2O + 3-Dehydroshikimate; rate law Sequential ordered multistep; recombinant; pH 7, 25 °C; Km(3-Dehydroquinate) 4e-05 ± 3e-06 M, concentration(3-Dehydroquinate) 0.0003 M
Escherichia coli: 3-dehydroquinate dehydratase (EC 4.2.1.10), aroD (P05194). Source: Purification and characterization of 3-dehydroquinase from Escherichia coli (PMID 2950851).
  - 3-Dehydroquinate => 3-Dehydroshikimate + H2O; 25 °C; Km(3-Dehydroquinate) 1.8e-05 M
  - 3-Dehydroquinate => 3-Dehydroshikimate + H2O; 25 °C; Km(3-Dehydroquinate) 7.3e-05 M
  - 3-Dehydroquinate => H2O + 3-Dehydroshikimate; inhibited by Cl-; rate law Competitive inhibition; 25 °C; Ki(Cl-) 0.017 M
  - 3-Dehydroquinate => H2O + 3-Dehydroshikimate; inhibited by Acetate; rate law Competitive inhibition; 25 °C; Ki(Acetate) 0.102 M
  - 3-Dehydroquinate => 3-Dehydroshikimate + H2O; inhibited by Succinate; rate law Competitive inhibition; 25 °C; Ki(Succinate) 0.074 M
  - 3-Dehydroquinate => H2O + 3-Dehydroshikimate; inhibited by D-Tartrate; rate law Competitive inhibition; 25 °C; Ki(D-Tartrate) 0.021 M
Neurospora crassa: 3-dehydroquinate dehydratase (EC 4.2.1.10), aro-1 (Q8X071). Source: Purification and characterization of 3-dehydroquinase from Escherichia coli (PMID 2950851).
  - 3-Dehydroquinate => 3-Dehydroshikimate + H2O; 25 °C; Km(3-Dehydroquinate) 5e-06 M
  - 3-Dehydroquinate => H2O + 3-Dehydroshikimate; 25 °C; Km(3-Dehydroquinate) 2.6e-05 M
  - 3-Dehydroquinate => H2O + 3-Dehydroshikimate; inhibited by Cl-; rate law Competitive inhibition; 25 °C; Ki(Cl-) 0.013 M
  - 3-Dehydroquinate => 3-Dehydroshikimate + H2O; inhibited by Acetate; rate law Competitive inhibition; 25 °C; Ki(Acetate) 0.035 M
  - 3-Dehydroquinate => H2O + 3-Dehydroshikimate; inhibited by Succinate; rate law Competitive inhibition; 25 °C; Ki(Succinate) 0.021 M
  - 3-Dehydroquinate => H2O + 3-Dehydroshikimate; inhibited by D-Tartrate; rate law Competitive inhibition; 25 °C; Ki(D-Tartrate) 0.009 M
Salmonella typhi: 3-dehydroquinate dehydratase (EC 4.2.1.10), aroD (P24670). Source: Characterization of the type I dehydroquinase from Salmonella typhi (PMID 8216229).
  - 3-Dehydroquinate => 3-Dehydroshikimate + H2O; rate law Michaelis-Menten; recombinant; pH 7, 25 °C; Km(3-Dehydroquinate) 1.8e-05 M, concentration(3-Dehydroquinate) 2e-06 to 8e-05 M, kcat/Km(3-Dehydroquinate) 1.1e+07 M^-1 s^-1, kcat 200 s^-1
Streptomyces coelicolor: 3-dehydroquinate dehydratase (EC 4.2.1.10).
  - 3-Dehydroquinate => H2O + 3-Dehydroshikimate; rate law Michaelis-Menten; recombinant; pH 8, 25 °C; Km(3-Dehydroquinate) 0.0011 M, kcat 960 s^-1, kcat/Km(3-Dehydroquinate) 8.7e+05 M^-1 s^-1, concentration(3-Dehydroquinate) 0 to 0.005 M
Streptomyces coelicolor: 3-dehydroquinate dehydratase (EC 4.2.1.10), aroQ (P15474). Source: The purification and characterization of 3-dehydroquinase from Streptomyces coelicolor (PMID 2306211).
  - 3-Dehydroquinate => H2O + 3-Dehydroshikimate; rate law Michaelis-Menten; pH 8, 30 °C; Km(3-Dehydroquinate) 0.00065 M, concentration(unknown compound) 0.0001 to 0.0025 M
Streptomyces coelicolor: 3-dehydroquinate dehydratase (EC 4.2.1.10), aroQ (P15474). Source: Localization of the active site of type II dehydroquinases. Identification of a common arginine-containing motif in the two classes of dehydroquinases (PMID 8798709).
  - 3-Dehydroquinate => H2O + 3-Dehydroshikimate
  values for wildtype, pH 8.0, 25.0 °C: Km(3-Dehydroquinate) 0.0011 M, kcat(3-Dehydroquinate) 960 s^-1, kcat/Km(3-Dehydroquinate) 8.7e+05 M^-1 s^-1
  values for mutant R23K, pH 8.0, 25.0 °C: Km(3-Dehydroquinate) 0.00025 M, kcat(3-Dehydroquinate) 0.35 s^-1, kcat/Km(3-Dehydroquinate) 1400 M^-1 s^-1
  values for mutant R23Q, pH 8.0, 25.0 °C: Km(3-Dehydroquinate) 0.000135 M, kcat(3-Dehydroquinate) 0.31 s^-1, kcat/Km(3-Dehydroquinate) 2300 M^-1 s^-1
  values for mutant R23A, pH 8.0, 25.0 °C: Km(3-Dehydroquinate) 0.00017 M, kcat(3-Dehydroquinate) 0.032 s^-1, kcat/Km(3-Dehydroquinate) 188 M^-1 s^-1